# TNF signaling
KEGG network variation map nt06416, Homo sapiens
Category: Pathway view for disease categories; Neurodegenerative diseases

[Members]
  TNF-JNK signaling pathway (N00446): TNF -> TNFRSF1A -> (RIPK1+TRADD+TRAF2/5) -> (TAK1+TAB1/2) -> MKK4/7 -> JNK -> AP1
  Mutation-caused aberrant Htt to TNF-JNK signaling pathway (N00992): HTT* -> MLK2 -> MKK7 -> JNK
